Organism: Homo sapiens
Category: Metabolite Pathway / Metabolic

Compounds and other labels in the diagram
Amino acids; Antigen; Formaldehyde; Protein

Pathway: Influenza A virus A/Texas/50/2012 X-223A (H3N2) antigen (UV, formaldehyde inactivated) Drug Metabolism (SMP0129515)